RHEA:18521: licodione 2'-O-methyltransferase

Enzyme classification: EC 2.1.1.65, licodione 2'-O-methyltransferase
Equation: licodione + S-adenosyl-L-methionine = 2'-O-methyllicodione + S-adenosyl-L-homocysteine + H(+)
Participants:
- licodione [licodione(1−)]: CHEBI:77711; formula C15H11O5, charge -1; SMILES O=C(CC(=O)c1ccc(O)cc1O)c1ccc([O-])cc1
- S-adenosyl-L-methionine [S-adenosyl-L-methionine zwitterion]: CHEBI:59789; formula C15H23N6O5S, charge 1; SMILES C[S+](CC[C@H]([NH3+])C(=O)[O-])C[C@H]1O[C@@H](n2cnc3c(N)ncnc32)[C@H](O)[C@@H]1O
- 2'-O-methyllicodione [2'-O-methyllicodione(1−)]: CHEBI:77642; formula C16H13O5, charge -1; SMILES COc1cc(O)ccc1C(=O)CC(=O)c1ccc([O-])cc1
- S-adenosyl-L-homocysteine [S-adenosyl-L-homocysteine zwitterion]: CHEBI:57856; formula C14H20N6O5S, charge 0; SMILES Nc1ncnc2c1ncn2[C@@H]1O[C@H](CSCC[C@H]([NH3+])C(=O)[O-])[C@@H](O)[C@H]1O
- H(+) [hydron]: CHEBI:15378; formula H, charge 1; SMILES [H+]
Reaction SMILES (left to right): O=C(CC(=O)C1=C(O)C=C(O)C=C1)C1=CC=C([O-])C=C1.C[S+](CC[C@H]([NH3+])C(=O)[O-])C[C@H]1O[C@@H](N2C=NC3=C2N=CN=C3N)[C@H](O)[C@@H]1O>>COC1=C(C(=O)CC(=O)C2=CC=C([O-])C=C2)C=CC(O)=C1.NC1=NC=NC2=C1N=CN2[C@@H]1O[C@H](CSCC[C@H]([NH3+])C(=O)[O-])[C@@H](O)[C@H]1O.[H+]
Status: approved, chemically balanced.
Gene Ontology function: GO:0030751 licodione 2'-O-methyltransferase activity
Cross-references: MetaCyc LICODIONE-2-O-METHYLTRANSFERASE-RXN; KEGG R03623
Comment: Published in: "Biosynthesis of retrochalcone, echinatin: involvement of O-methyltransferase to licodione." Ayabe, S.-I., Yoshikawa, T., Kobayashi, M. and Furuya, T. Journal Phytochemistry 19, 2331-2336 (1980).

Enzymes curated in Swiss-Prot (1 proteins, 1 organisms):
- Medicago sativa (Alfalfa): Isoliquiritigenin 2'-O-methyltransferase (P93324; experimental; PMID:9055445)

Literature: PMID:9055445
